Type: protein
Organism: Homo sapiens

Targets:
1. [this protein] up-regulates the activity of GNA11 by binding. PMID 35302493
2. [this protein] up-regulates GNA12 by binding. PMID 22863277, PMID 20331961, PMID 15856019
3. [this protein] up-regulates the activity of GNA12 by binding. PMID 31160049
4. [this protein] up-regulates the activity of GNA13 by binding. PMID 31160049, PMID 35302493
5. [this protein] up-regulates GNA13 by binding. PMID 20331961, PMID 15856019
6. [this protein] up-regulates the activity of GNA14 by binding. PMID 35302493, PMID 31160049
7. [this protein] up-regulates the activity of GNA15 by binding. PMID 31160049, PMID 35302493
8. [this protein] up-regulates the activity of GNAI1 by binding. PMID 35302493, PMID 31160049
9. [this protein] up-regulates GNAI1 by binding. PMID 12393875
10. [this protein] up-regulates the activity of GNAI3 by binding. PMID 31160049
11. [this protein] up-regulates the activity of GNAO1 by binding. PMID 35302493, PMID 31160049
12. [this protein] up-regulates GNAQ by binding. PMID 20331961
13. [this protein] up-regulates the activity of GNAQ by binding. PMID 31160049, PMID 35302493

Regulator: LPAR1
Identifier: Q92633
Protein name: Lysophosphatidic acid receptor 1